acetyl-CoA:tabtoxinine-beta-lactam N-acetyltransferase
KEGG reaction R10893

Equation
Acetyl-CoA + Tabtoxinine-beta-lactam <=> CoA + N1-Acetyl-tabtoxinine-beta-lactam

Compounds
- CoA (C00010, C21H36N7O16P3S)
- Acetyl-CoA (C00024, C23H38N7O17P3S)
- Tabtoxinine-beta-lactam (C20918, C7H12N2O4)
- N1-Acetyl-tabtoxinine-beta-lactam (C20921, C9H14N2O5)

Substrate-product pairs
- CoA / Acetyl-CoA (RC00004)
- Tabtoxinine-beta-lactam / N1-Acetyl-tabtoxinine-beta-lactam (RC00064)

Pathways
- Monobactam biosynthesis (map00261)
- Biosynthesis of secondary metabolites (map01110)

Enzymes
- (EC 2.3.1.-)

Orthologs
- acetyltransferase (ttr, K19113)
